RHEA:88123: isovanillin + NAD(+) + H2O = 3-hydroxy-4-methoxybenzoate + NADH + 2 H(+)

Left side:
- isovanillin: CHEBI:193161; formula C8H8O3, charge 0
- NAD(+) [NAD(1−)]: CHEBI:57540; formula C21H26N7O14P2, charge -1; SMILES NC(=O)c1ccc[n+]([C@@H]2O[C@H](COP(=O)([O-])OP(=O)([O-])OC[C@H]3O[C@@H](n4cnc5c(N)ncnc54)[C@H](O)[C@@H]3O)[C@@H](O)[C@H]2O)c1
- H2O [water]: CHEBI:15377; formula H2O, charge 0; SMILES O
Right side:
- 3-hydroxy-4-methoxybenzoate: CHEBI:63797; formula C8H7O4, charge -1; SMILES COc1ccc(C(=O)[O-])cc1O
- NADH [NADH(2−)]: CHEBI:57945; formula C21H27N7O14P2, charge -2; SMILES NC(=O)C1=CN([C@@H]2O[C@H](COP(=O)([O-])OP(=O)([O-])OC[C@H]3O[C@@H](n4cnc5c(N)ncnc54)[C@H](O)[C@@H]3O)[C@@H](O)[C@H]2O)C=CC1
- 2 x H(+) [hydron]: CHEBI:15378; formula H, charge 1; SMILES [H+]
Status: approved, chemically balanced.
Specific form of: an aromatic aldehyde + NAD(+) + H2O = an aromatic carboxylate + NADH + 2 H(+) (RHEA:11804)

Enzymes curated in Swiss-Prot (5 proteins, 5 organisms):
- Homo sapiens (Human): ALDH3A1, Aldehyde dehydrogenase 3A1 (P30838; physiological direction left-to-right; experimental; PMID:36966166)
- Bos taurus (Bovine): ALDH3A1, Aldehyde dehydrogenase 3A1 (P30907; physiological direction left-to-right; by similarity)
- Canis lupus familiaris (Dog) (Canis familiaris): ALDH3A1, Aldehyde dehydrogenase 3A1 (A3RF36; physiological direction left-to-right; by similarity)
- Mus musculus (Mouse): Aldh3a1, Aldehyde dehydrogenase 3A1 (P47739; physiological direction left-to-right; by similarity)
- Rattus norvegicus (Rat): Aldh3a1, Aldehyde dehydrogenase 3A1 (P11883; physiological direction left-to-right; by similarity)

Literature: PMID:36966166
